L-arginine degradation via AST pathway in Shewanella baltica (strain OS155 / ATCC BAA-1091)

Class: Amino-acid degradation

Sub-pathway: L-glutamate and succinate from L-arginine
Step 2 of 5: N-succinylarginine dihydrolase, gene astB (Sbal_2497), UniProt A3D5H7, EC 3.5.3.23
  N(2)-succinyl-L-arginine + 2 H2O + 2 H(+) = N(2)-succinyl-L-ornithine + 2 NH4(+) + CO2 [RHEA:19533]
  Function: Catalyzes the hydrolysis of N(2)-succinylarginine into N(2)-succinylornithine, ammonia and CO(2).
  Evidence for the pathway: by sequence model
Step 4 of 5: N-succinylglutamate 5-semialdehyde dehydrogenase, gene astD (Sbal_0573), UniProt A3D039, EC 1.2.1.71
  N-succinyl-L-glutamate 5-semialdehyde + NAD(+) + H2O = N-succinyl-L-glutamate + NADH + 2 H(+) [RHEA:10812]
  Evidence for the pathway: by sequence model
